# Proxazole citrate (JAN/USAN)
KEGG drug D01650
Also called: Toness (TN)

## Properties
  Formula: C17H25N3O. C6H8O7
  Exact mass: 479.2268
  Mol weight: 479.52

## Efficacy
  Analgesic, Anti-inflammatory, Smooth muscle relaxant

## Classification
  Anatomical Therapeutic Chemical (ATC) classification > A ALIMENTARY TRACT AND METABOLISM > A03 DRUGS FOR FUNCTIONAL GASTROINTESTINAL DISORDERS > A03A DRUGS FOR FUNCTIONAL GASTROINTESTINAL DISORDERS > A03AX Other drugs for functional gastrointestinal disorders > A03AX07 Proxazole

## Comment
  ATC code: A03AX07
  Chemical structure group: DG00048

## Cross-references
  CAS: 132-35-4
  PubChem: 7848713
  ChEBI: 32069
  LigandBox: D01650
  J-GLOBAL: J327.461F
